Text mining of the figure suggests these Homo sapiens genes: AIMP2

Caption: Potential role of chronic PE on mitochondrial function and structure. ATP degradation and calcium release caused by muscle contraction also significantly induce the PGC1-α and ULK1 downstream pathways. Also, muscle contraction stimulates large ROS released (by NOX2 and mitochondria activity), further activating the PGC1-α downstream. Acute PGC1-α activation results in gene transcription related to mitochondrial remodeling (mitofusin, mitofission, and mETC proteins) and mitophagy induction. Chronic PE will decrease the mitofission pathway and significantly enhance the mitofusion and mitophagy pathways. Consequently, the mitochondrial apoptosis pathway, which can induce cell death (due to the release of cytochrome C), decreases due to chronic PE. Acute PE also activates P38, an important stimulator of PGC1-α. For example, the lack of activity of this protein can decrease PGC1-α activation, even when there are other stimuli (e.g., only AMPK stimulation). Also, P38 is activated by insulin; in turn, p38 increases cell glucose uptake upregulating GLUT1. Hypothetically, a sedentary lifestyle and insulin resistance decrease the pulsative activation of p38, thus decreasing mitochondrial remodeling potential. ADP, adenosine diphosphate; AMP, adenosine monophosphate; AMPK, adenosine monophosphate-activated protein kinase; ATP, adenosine triphosphate; GLUT1, glucose transport 1; mETC, mitochondrial electron transport chain; NOX2, NADPH oxidase isoform 2; p38, mitogen-activated protein kinase; PE, physical exercise; PGC1-α, peroxisome proliferator-activated receptor γ coactivator-1α; ROS, reactive oxygen species; ULK1, Unc-51 Like Autophagy Activating Kinase 1; UPR, unfolded protein response.
Paper: Potential Role of Chronic Physical Exercise as a Treatment in the Development of Vitiligo. Elias de França, et al. Front Physiol. 2022;13:843784. PMC8960951, F7
Pathway figure: Role of Chronic Physical Exercise as a Treatment in the Development of Vitiligo
